A KEGG ortholog group

Reactions catalysed:
ATP + Medium-chain fatty acid + Acyl-carrier protein <=> AMP + Diphosphate + Medium-chain acyl-[acyl-carrier protein] (R12148)

Functional classification:
KEGG Orthology (KO) > Not Included in Pathway or Brite > Unclassified: metabolism > Enzymes with EC numbers
Enzymes > 6. Ligases > 6.2  Forming carbon-sulfur bonds > 6.2.1  Acid-thiol ligases > 6.2.1.47  this ortholog

The ortholog described above: medium-chain-fatty-acid---[acyl-carrier-protein] ligase
KEGG ortholog K21107
Symbol: jamA
EC: 6.2.1.47

Cross-references:
COG: COG0318

References:
Edwards DJ et al. Structure and biosynthesis of the jamaicamides, new mixed polyketide-peptide neurotoxins from the marine cyanobacterium Lyngbya majuscula. Chem Biol 11:817-33 (2004) PMID:15217615
